GNPAT (glyceronephosphate O-acyltransferase)
Homo sapiens, PhosphoSitePlus regulatory sites

Protein type: EC 2.3.1.42; Lipid Metabolism - glycerophospholipid; Transferase
UniProt: O15228

Modified sites with a known effect (1):
- K128 acetylation: FCAFTLSkVFKQIFS | function: protein stabilization; molecular association, regulation | process: carcinogenesis, induced; cell growth, induced | protein binding: TRIM21 (disrupted) | note: regulates FASN degradation | PMID 31974474
